Ortholog: tRNA(fMet)-specific endonuclease VapC
KEGG ortholog K18828
Symbol: mvpA, vapC
EC: 3.1.-.-

Functional classification
* KEGG Orthology (KO) > Brite Hierarchies > Protein families: genetic information processing > Transfer RNA biogenesis
* KEGG Orthology (KO) > Brite Hierarchies > Protein families: signaling and cellular processes > Prokaryotic defense system
* Transfer RNA biogenesis > Prokaryotic type > tRNA degradation factors
* Prokaryotic defense system > Toxin-antitoxin system (TA system) > Type II TA system > VapC-VapB

Genes in model organisms
* Synechocystis sp. PCC 6803: vapC

Cross-references
* COG: COG1487

References
* Winther KS and Gerdes K. Enteric virulence associated protein VapC inhibits translation by cleavage of initiator tRNA. Proc Natl Acad Sci U S A 108:7403-7 (2011) doi:10.1073/pnas.1019587108
